A compound

Properties
- Formula: C7H14O6
- Exact mass: 194.0790
- Mol weight: 194.18

Reactions
- this compound + NADP+ <=> 2D-5-O-Methyl-2,3,5/4,6-pentahydroxycyclohexanone + NADPH + H+ (R03498, EC 1.1.1.142)

This compound is D-Pinitol.
KEGG compound C03844
Also called: 1D-3-O-Methyl-chiro-inositol; 5D-5-O-Methyl-chiro-inositol

Cross-references
- CAS: 10284-63-6
- PubChem: 6581
- ChEBI: 28548
- KNApSAcK: C00001168
- J-GLOBAL: J14.856C
